# cathepsin D
EC 3.4.23.5
Class: Hydrolases > Acting on peptide bonds (peptidases) > Aspartic endopeptidases

## Reaction
  Specificity similar to, but narrower than, that of pepsin A. Does not cleave the Gln4-His bond in B chain of insulin

## Comment
  Occurs intracellularly, in lysosomes. A zymogen form is known [4]. In peptidase family A1 (pepsin A family).

## Orthologs
  cathepsin D (CTSD, K01379): human CTSD; Arabidopsis AT1G69100, AT4G22050

## History
  EC 3.4.23.5 created 1965 as EC 3.4.4.23, transferred 1972 to EC 3.4.23.5, modified 1986

## References
  Barrett AJ. Cathepsin D and other carboxyl proteinases. In: Barrett AJ (ed). Proteinases in Mammalian Cells and Tissues. Amsterdam: North-Holland Publishing Co.; 1977. p. 209-248.
  Takahashi T and Tang J. Cathepsin D from porcine and bovine spleen. Methods Enzymol 80 Pt C:565-81 (1981) PMID:7341918
  Faust PL et al. Cloning and sequence analysis of cDNA for human cathepsin D. Proc Natl Acad Sci U S A 82:4910-4 (1985) PMID:3927292
  Conner GE. Isolation of procathepsin D from mature cathepsin D by pepstatin affinity chromatography. Autocatalytic proteolysis of the zymogen form of the enzyme. Biochem J 263:601-4 (1989) PMID:2512908
